MNXR188565: 3-oxoacid CoA-transferase (Succinyl-CoA: acetoacetate)

Reaction: acetoacetyl-CoA (MNXM1103802) + succinate (MNXM25) = succinyl-CoA (MNXM1104774) + acetoacetate (MNXM729595)
Mass and charge balanced.
EC numbers: 2.8.3.18 (succinyl-CoA:acetate CoA-transferase); 2.8.3.5 (3-oxoacid CoA-transferase)

The same reaction in each source database:
- BiGG OCOAT1 (3-oxoacid CoA-transferase (Succinyl-CoA: acetoacetate)): Acetoacetyl-CoA + Succinate = Acetoacetate + Succinyl-CoA
- BiGG OCOAT1m (3-oxoacid CoA-transferase): Acetoacetyl-CoA + Succinate = Succinyl-CoA + Acetoacetate
- KEGG R00410 (succinyl-CoA:acetoacetate CoA-transferase): Succinyl-CoA + Acetoacetate <=> Succinate + Acetoacetyl-CoA
- MetaCyc RXNI-2: succinyl-CoA + acetoacetate <=> succinate + acetoacetyl-CoA
- Rhea 25480: acetoacetate + succinyl-CoA = acetoacetyl-CoA + succinate
- SABIO-RK 867: Succinyl-CoA + Acetoacetate = Succinate + Acetoacetyl-CoA
- ModelSEED rxn00290 (succinyl-CoA:acetoacetate CoA-transferase; 3-oxoacid CoA-transferase (Succinyl-CoA: acetoacetate); 3-oxoacidCoA-transferase-Succinyl-CoA-acetoacetate; R00410; Succinyl-CoA:3-oxo-acid CoA-transferase; acetoacetate CoA-transferase): Succinyl-CoA + Acetoacetate = Succinate + Acetoacetyl-CoA
- VMH OCOAT1: Succinyl-CoA + Acetoacetate => Acetoacetyl-CoA + Succinate
- VMH OCOAT1m: Acetoacetate + Succinyl-CoA => Acetoacetyl-CoA + Succinate
- VMH OCOAT1r: Succinyl-CoA + Acetoacetate => Acetoacetyl-CoA + Succinate
